MNXR121364: reaction in the MetaNetX namespace

Reaction: di-trans,octa-cis-undecaprenyl diphosphate (MNXM1364683) + type IV lipoteichoic acid (MNXM165217) = [(Chol-P-GalNAc)-(Chol-P-GalNAc)-(D-Ala-Rib-ol)-P-Glc-AATGal]n-PP-undecaprenol (MNXM163703) + a 1,2-diacyl-3-O-(alpha-D-glucopyranosyl)-sn-glycerol (MNXM738737)
Not balanced or not checked.
EC numbers: 2.7.8.M1

The same reaction in each source database:
- MetaCyc RXN-18049: [(Chol-P-GalNAc)-(Chol-P-GalNAc)-(D-Ala-Rib-ol)-P-Glc-AATGal]n-PP-undecaprenol + a 1,2-diacyl-3-O-(alpha-D-glucopyranosyl)-sn-glycerol => type IV lipoteichoic acid + di-trans,octa-cis-undecaprenyl diphosphate + H+
- MetaCyc RXN-18055: [(Chol-P-GalNAc)-(Chol-P-GalNAc)-(D-Ala-Rib-ol)-P-Glc-AATGal]n-PP-undecaprenol + a 1,2-diacyl-3-O-(alpha-D-glucopyranosyl)-sn-glycerol = type IV lipoteichoic acid + di-trans,octa-cis-undecaprenyl diphosphate + H+
